Biofilm formation

Organism: Homo sapiens
Source: Reactome R-HSA-9931953; GO: biofilm formation (GO:0042710)

Irreversible attachment of E.coli to host and other surfaces is the prerequisite for the change of the motile to a sedentary phenotype. This in turn is followed by the production of a complex mature biofilm, resulting in increased resistance towards host defenses and antimicrobial agents. In the last stage, biofilms support the release of new motile bacteria. The biofilm matrix mainly consists of polysaccharides like cellulose and colanic acid, held together by specific adhesins like curlin and Ag43 (reviewed by Van Houdt & Michiels, 2005; Laverty et al., 2014; Rossi et al., 2017).
References, PMID: 25438014, 15950122, 28485690

Parent pathway: Infection with Enterobacteria
Child pathways:
- Attachment of bacteria to epithelial cells

Steps, following the curated links (steps without a link are placed after those that make their inputs):

(1) Bcs complex synthesizes cellulose from UDP-Glc
Inputs: UDP-Glc [cytosol]
Outputs: cellulose [periplasmic space] + UDP [cytosol]
Catalysed by: Bcs complex [plasma membrane], cellulose synthase (UDP-forming) activity (active unit: bcsA) (EC 2.4.1.12)
E.coli bacterial cellulose synthase (Bcs) complex polymerizes glucose moieties from cytosolic UDP-glucose, releasing the polysaccharide into periplasmic space (Zogaj et al., 2001; Morgan et al., 2012). Bcs is a megadalton-sized secretory macrocomplex with a multimeric, layered, and asymmetric architecture. The core of the complex's stoichiometry is BcsR2Q2AB(5-6)E2 (Abidi et al., 2021; reviewed in Römling & Galperin, 2015). In a following reaction, the exported cellulose s modified with phosphoethanolamine (pEtN), producing pEtN cellulose. pEtN cellulose and curli fibers are essential components of the E.coli biofilm, a nano-composite “building material” which confers tissue-like properties, i.e., cohesion, elasticity, and stability (Serra et al., 2013).
Where:
  UDP-Glc = UDP-alpha-D-glucose
  Bcs complex = complex of Bcs core complex, bcsC
  Bcs core complex = complex of BcsRQ tetramer, 6 bcsB, BcsE dimer, bcsA
  BcsRQ tetramer = complex of 2 BcsR:BcsQ
  BcsR:BcsQ = complex of bcsQ, yhjR
  BcsE dimer = complex of 2 bcsE
References, PMID: 23222542, 11260463, 33563593, 24097954, 26077867
Followed by: step 2

(2) BcsG transfers pEtN from PE onto cellulose
Inputs: cellulose + PE
Outputs: pEtN cellulose
Compartment: periplasmic space
Catalysed by: bcsG [plasma membrane], transferase activity, transferring phosphorus-containing groups (EC 2.7)
E.coli Cellulose biosynthesis protein BcsG transfers phosphoethanolamine (pEtN) moieties, probably from phosphatidylethanolamines (PE), onto the C6 position of every second glucose unit of cellulose, producing pEtN-cellulose, an essential component of the E.coli biofilm. BcsG is a plasma membrane protein with the catalytic domain localized in the periplasma (Sun et al., 2018; Thongsomboon et al., 2018).
Where:
  PE = phosphatidylethanolamine zwitterion
  pEtN cellulose = phosphoethanolamine cellulose
References, PMID: 29348238, 30017920
Followed by: step 3

(3) Bcs complex exports pEtN-cellulose
Inputs: pEtN cellulose [periplasmic space]
Outputs: pEtN cellulose [extracellular region]
Catalysed by: Bcs complex [plasma membrane], polysaccharide transmembrane transporter activity (active unit: bcsC)
The porin subunit BcsC of the enterobacterial Bsc complex catalyzes the export of pEtN-cellulose across the bacterial outer membrane (Acheson et al., 2019; reviewed in McNamara et al., 2015).
References, PMID: 26034894, 31604608

(4) Unknown transporter exports CA to extracellular space
Inputs: CA [periplasmic space]
Outputs: CA [extracellular region]
Catalysed by: Unknown transport protein [cell outer membrane], polysaccharide transmembrane transporter activity
Unknown E.coli transport protein exports colanic acid (CA) from the periplasm to extracellular space. CA is critical for the formation of the complex three-dimensional structure and depth of E. coli biofilms, conferring protection against osmotic and oxidative stress (Danese et al., 2000; Chen et al., 2004). The most likely candidate for the process is the Wza octameric subunit of the Wza:Wzc complex (Nickerson et al., 2014). While synthesis and accumulation of CA in E.coli biofilms is maximal at 19 degrees, CA is part of biofilms at temperatures ranging from 19°C to 42°C (Navasa et al., 2009).
Where:
  CA = colanic acid
References, PMID: 10852895, 15163584, 19139876, 24843147

Members (sub-pathways included) (2): EPCAM, UPK1A
Escherichia coli K-12 genes: bcsA, bcsB, bcsC, bcsE, bcsG, bcsQ, csgA, fimH
Escherichia coli genes: draE, papGI, yhjR
Escherichia coli 536 genes: sfaS
Klebsiella pneumoniae genes: mrkD